MNXR167050: reaction in the MetaNetX namespace

Reaction: H(+) (MNXM1) + NADPH (MNXM738702) + 3-oxoisopentadecanoyl-CoA (MNXM97100) = NADP(+) (MNXM5) + 3-hydroxyisopentadecanoyl-CoA (MNXM97189)
Mass and charge balanced.
Compounds:
- H(+) (MNXM1; mnx:PROTON), H, charge 1, SMILES [H+]
- NADPH (MNXM738702; chebi:57783), C21H26N7O17P3, charge -4, SMILES NC(=O)C1=CN([C@@H]2O[C@H](COP(=O)([O-])OP(=O)([O-])OC[C@H]3O[C@@H](N4C=NC5=C4N=CN=C5N)[C@H](OP(=O)([O-])[O-])[C@@H]3O)[C@@H](O)[C@H]2O)C=CC1
- 3-oxoisopentadecanoyl-CoA (MNXM97100; chebi:71430), C36H58N7O18P3S, charge -4, SMILES CC(C)CCCCCCCCCC(=O)CC(=O)SCCNC(=O)CCNC(=O)[C@H](O)C(C)(C)COP(=O)([O-])OP(=O)([O-])OC[C@H]1O[C@@H](N2C=NC3=C2N=CN=C3N)[C@H](O)[C@@H]1OP(=O)([O-])[O-]
- NADP(+) (MNXM5; chebi:58349), C21H25N7O17P3, charge -3, SMILES NC(=O)C1=CC=C[N+]([C@@H]2O[C@H](COP(=O)([O-])OP(=O)([O-])OC[C@H]3O[C@@H](N4C=NC5=C4N=CN=C5N)[C@H](OP(=O)([O-])[O-])[C@@H]3O)[C@@H](O)[C@H]2O)=C1
- 3-hydroxyisopentadecanoyl-CoA (MNXM97189; chebi:71435), C36H60N7O18P3S, charge -4, SMILES CC(C)CCCCCCCCCC(O)CC(=O)SCCNC(=O)CCNC(=O)[C@H](O)C(C)(C)COP(=O)([O-])OP(=O)([O-])OC[C@H]1O[C@@H](N2C=NC3=C2N=CN=C3N)[C@H](O)[C@@H]1OP(=O)([O-])[O-]

The same reaction in each source database:
- Rhea 35303: 3-hydroxyisopentadecanoyl-CoA + NADP(+) = 3-oxoisopentadecanoyl-CoA + NADPH + H(+)
